Myogenesis

Organism: Homo sapiens
Source: Reactome R-HSA-525793; GO: positive regulation of muscle cell differentiation (GO:0051149)

Parent pathway: Developmental Biology

Myogenesis, the formation of muscle tissue, is a complex process involving steps of cell proliferation mediated by growth factor signaling, cell differentiation, reorganization of cells to form myotubes, and cell fusion. Here, one regulatory feature of this process has been annotated, the signaling cascade initiated by CDO (cell-adhesion-molecule-related/downregulated by oncogenes) and associated co-receptors.
CDO/Cdon is a type I transmembrane multifunctional co-receptor consisting of five immunoglobulin and three fibronectin type III (FNIII) repeats in the extracellular domain, and an intracellular domain with no identifiable motifs. It has been implicated in enhancing muscle differentiation in promyogenic cells. CDO exert its promyogenic effects as a component of multiprotein complexes that include the closely related factor Boc, the Ig superfamily receptor neogenin and its ligand netrin-3, and the adhesion molecules N- and M-cadherin. CDO modulates the Cdc42 and p38 mitogen-activated protein kinase (MAPK) pathways via a direct association with two scaffold-type proteins, JLP and Bnip-2, to regulate activities of myogenic bHLH factors and myogenic differentiation. CDO activates myogenic bHLH factors via enhanced heterodimer formation, most likely by inducing hyper-phosphorylation of E proteins.
Myogenic basic helix-loop-helix (bHLH) proteins are master regulatory proteins that activate the transcription of many muscle-specific genes during myogenesis. These myogenic bHLH proteins also referred to as MyoD family includes four members, MyoD, myogenin, myf5 and MRF4. These myogenic factors dimerize with E-proteins such as E12/E47, ITF-2 and HEB to form heterodimeric complexes that bind to a conserved DNA sequence known as the E box, which is present in the promoters and enhancers of most muscle-specific genes. Myocyte enhancer binding factor 2 (MEF2), which is a member of the MADS box family, also plays an important role in muscle differentiation. MEF2 activates transcription by binding to the consensus sequence, called the MEF2-binding site, which is also found in the control regions of numerous muscle-specific genes. MEF2 and myogenic bHLH proteins synergistically activate expression of muscle-specific genes via protein-protein interactions between DNA-binding domains of these heterologous classes of transcription factors. Members of the MyoD and MEF2 family of transcription factors associate combinatorially to control myoblast specification, differentiation and proliferation.
References, PMID: 15923648

Steps in order:

(1) CDO binds BOC
CDO and BOC form complexes in a cis fashion via association of both their ectodomains and their intracellular domains. CDO and BOC exert their effects as components of a receptor, in which the role of BOC is primarily extracellular and that of CDO includes intracellular signaling.
Inputs: CDON + BOC-1
Outputs: CDO:BOC
Compartment: plasma membrane
Where:
  CDO:BOC = complex of CDON, BOC-1
References, PMID: 11782431, 9786951
Followed by: step 14, step 2

(2) CDO binds promyogenic cadherins
In myoblasts, CDO forms cis complexes with the cell–cell adhesion molecule N-cadherin, which is itself involved in regulation of myogenesis. These cadherin complexes contain beta- and alpha-catenins which are important for N-cadherin's effect in myoblast.
When CDO binds with ligated cadherins, its intracellular region undergoes a change in conformation and/or posttranslational modi?cation that permits its stable association with Bnip-2 and JLP and, consequently, activation of p38.
Inputs: Trans-cadherin homodimers + CDO:BOC
Outputs: CDO:BOC:Trans-cadherin homodimer:catenin
Compartment: plasma membrane
Where:
  Trans-cadherin homodimers = complex of 2 Cadherin:Catenin
  Cadherin:Catenin = complex of Promyogenic cadherins, alpha/beta catenin
  Promyogenic cadherins = any of CDH15, CDH2, CDH4
  alpha/beta catenin = any of CTNNB1, CTNNA2, CTNNA1
  CDO:BOC:Trans-cadherin homodimer:catenin = complex of Trans-cadherin homodimers, CDO:BOC
References, PMID: 12634428, 15520228, 20160094
Followed by: step 3, step 12

(3) JLP interacts with CDO complex
JLP is a scaffold protein for the p38 MAPK pathway. During myogenic differentiation JLP binds the intracellular region of CDO which in turn binds p38 leading to p38 activation. The major CDO-binding region of JLP resides between amino acids 465-647.
Inputs: SPAG9 [cytosol] + Cadherin-catenin:CDO:BOC:Bnip2:CDC42-GTP [plasma membrane]
Outputs: Cadherin-catenin:JLP:CDO:BOC:Bnip2-Cdc42 [plasma membrane]
Where:
  Cadherin-catenin:CDO:BOC:Bnip2:CDC42-GTP = complex of Cadherin-catenin:CDO:BOC:Bnip2, CDC42-GTP
  Cadherin-catenin:CDO:BOC:Bnip2 = complex of CDO:BOC:Trans-cadherin homodimer:catenin, BNIP2
  CDC42-GTP = complex of GTP, CDC42
  Cadherin-catenin:JLP:CDO:BOC:Bnip2-Cdc42 = complex of SPAG9, Cadherin-catenin:CDO:BOC:Bnip2:CDC42-GTP
References, PMID: 17074887
Followed by: step 4

(4) Interaction of ABL1 with CDO complex
ABL binds to the cytoplasmic tail of CDO and also to the p38 MAPK scaffold protein JLP. ABL binds a proline-rich motif in CDO via its SH3 domain, and ABL is necessary for full activation of p38 MAPK, during myogenic differentiation.
Inputs: Cadherin-catenin:JLP:CDO:BOC:Bnip2-Cdc42 [plasma membrane] + ABL1 [cytosol]
Outputs: ABL1:JLP:CDO complex [plasma membrane]
Where:
  ABL1:JLP:CDO complex = complex of Cadherin-catenin:JLP:CDO:BOC:Bnip2-Cdc42, ABL1
Followed by: step 5

(5) Interaction of p38 MAPK with JLP
JLP is a p38 alpha/beta MAPK scaffold protein. p38 alpha/beta MAPK binds to two sites within JLP (amino acids 1-110 and 160-209), neither of which overlaps the CDO binding region.
Inputs: ABL1:JLP:CDO complex [plasma membrane] + p38 MAPK alpha/beta/gamma [cytosol]
Outputs: p38 alpha/beta/gamma:ABL1:JLP:CDO complex [plasma membrane]
Where:
  p38 MAPK alpha/beta/gamma = any of MAPK14, MAPK11, MAPK12
  p38 alpha/beta/gamma:ABL1:JLP:CDO complex = complex of ABL1:JLP:CDO complex, p38 MAPK alpha/beta/gamma
Followed by: step 6

(6) Activation of p38 alpha/beta MAPK
p38 alpha/beta MAPK is well established as a promyogenic kinase, but the mechanism by which it is activated during differentiation is not well understood. CDO, JLP and p38 form a ternary complex and it is anticipated that in its role as a scaffold, JLP brings additional components of the pathway, such as MKKs, to these complexes and cooperate to activate p38 alpha/beta MAPK pathway. p38 is activated by phosphorylation on a canonical TxY motif by dual specificity kinases MKK6 and MKK3. MKK6 is the most abundant in skeletal muscles and displays minimal substrate selectivity among all p38 isoforms.
Inputs: p38 alpha/beta/gamma:ABL1:JLP:CDO complex [plasma membrane] + 5 ATP [cytosol]
Outputs: 5 ADP [cytosol] + pp38 alpha/beta/gamma:ABL1:JLP:CDO complex [plasma membrane]
Catalysed by: p-S207,T211-MAP2K6 [cytosol], MAP kinase kinase activity (EC 2.7.12.2)
Where:
  pp38 alpha/beta/gamma:ABL1:JLP:CDO complex = complex of ABL1:JLP:CDO complex, Phospho-p38 MAPK alpha/beta/gamma
  Phospho-p38 MAPK alpha/beta/gamma = any of p-T180,Y182-MAPK11, p-T180,Y182-MAPK14, P-MAPK12
  p-T180,Y182-MAPK11: with O-phospho-L-threonine at 180, O4'-phospho-L-tyrosine at 182
  p-T180,Y182-MAPK14: with O-phospho-L-threonine at 180, O4'-phospho-L-tyrosine at 182
  P-MAPK12: with O-phospho-L-threonine at 183, O-phospho-L-threonine at 185
  p-S207,T211-MAP2K6: with O-phospho-L-serine at 207, O-phospho-L-threonine at 211
Follows, from another pathway: TAK1 phosphorylates MKK6 (in NOD1/2 Signaling Pathway)
Followed by: step 7

(7) Nuclear translocation of p38 MAPK
p38 MAPK is activated by phosphorylation in response to CDO-BOC interactions. Activated p38 MAPK may translocate into the nucleus to further activate myogenic related transcription factors.
Inputs: pp38 alpha/beta/gamma:ABL1:JLP:CDO complex [plasma membrane]
Outputs: ABL1:JLP:CDO complex [plasma membrane] + phospho-p38 alpha/beta/gamma MAPK [nucleoplasm]
Where:
  phospho-p38 alpha/beta/gamma MAPK = any of p-MAPK11-1, p-T180,Y182-MAPK14, MAPK12
  p-MAPK11-1: with O-phospho-L-threonine at 180, O4'-phospho-L-tyrosine at 182
References, PMID: 10601328, 19564926
Followed by: step 10, step 8

(8) Phosphorylation of E proteins by p38 MAPK
p38 MAPK plays a fundamental role in the transition of myoblasts to different myocytes. Activated p38 MAPK phosphorylates E12/E47, a member of the E protein subfamily of bHLH proteins. p38 MAPK in particular phosphorylates Ser140 of E47. Its been observed that phosphorylation of E47 improves its ability to form heterodimers with Myod transcription factor.
Inputs: TCF3 + ATP
Outputs: ADP + p-S139-TCF3
Compartment: nucleoplasm
Catalysed by: phospho-p38 alpha/beta/gamma MAPK, protein serine/threonine kinase activity (EC 2.7.11.-)
Where:
  p-S139-TCF3: with O-phospho-L-serine at 139
Followed by: step 9

(9) Heterodimerization of E proteins with Myod
MyoD is a basic helix loop helix (bHLH) myoblast specific transcription factor defined as a 'master switch' gene in that it can convert other cell types into muscles if the gene is active in them. bHLH proteins Myf5, Myogenin and MRF4/Myf6 are highly related to MyoD and these along with MyoD form the 'MyoD family' of transcription factors, also called the myogenic regulatory factors (MRFs).
MRFs form transcriptionally active heterodimers with the widely expressed E proteins, a distinct group of bHLH proteins including E12/E47, ITF-2 and HEB. Dimerization of these proteins juxtaposes their basic domains forming a functional DNA binding domain. MyoD/E protein heterodimers preferentially bind the DNA consensus sequence referred to as an E-box (CANNTG) in the control regions of muscle-specific genes and activate gene transcription of genes that are expressed in skeletal muscle.
Inputs: phospho-E proteins + MRFs
Outputs: Myod:phospho-E heterodimers
Compartment: nucleoplasm
Where:
  phospho-E proteins = any of p-S139-TCF3, TCF4, TCF12
  MRFs = any of MYF5, MYOD1, MYOG, MYF6
  Myod:phospho-E heterodimers = complex of phospho-E proteins, MRFs
Followed by: step 11

(10) Phosphorylation of MEF2 proteins by p38
The family of transcription factors myocyte enhancer factor-2 (MEF2) regulate myogenesis through combinatorial interactions with other transcription factors to the MEF2 site found in the promoter regions of numerous muscle specific genes. There are four members of the MEF2 family, MEF2A to D.
p38 MAPK plays a role in the regulation of the MEF2 family members and this is mediated by the phosphorylation of two or three (Thr312 and 319 in MEF2A and Thr 293, 300 and ser387 in MEF2C) amino acids in the C-terminal activation domain of MEF2 factors. MEF2A and MEF2C are preferred substrates for p38 compared with MEF2B and MEF2D. The phosphorylation of MEF2 members results in their increased transcriptional activity.
Inputs: MEF2 proteins + phospho-p38 alpha/beta/gamma MAPK + 5 ATP
Outputs: 5 ADP + phospho p38:phospho MEF2
Compartment: nucleoplasm
Catalysed by: phospho-p38 alpha/beta/gamma MAPK, protein serine/threonine kinase activity (EC 2.7.11.-)
Where:
  MEF2 proteins = any of MEF2A, MEF2C, MEF2B, MEF2D
  phospho p38:phospho MEF2 = complex of phospho-MEF2 proteins, phospho-p38 alpha/beta/gamma MAPK
  phospho-MEF2 proteins = any of phospho MEF2C, phospho-MEF2A, MEF2B, MEF2D
  phospho MEF2C: with O-phospho-L-threonine at 293, O-phospho-L-threonine at 300, O-phospho-L-serine at 387
  phospho-MEF2A: with O-phospho-L-threonine at 312, O-phospho-L-threonine at 319
References, PMID: 9069290, 9988769, 9858528, 10805738, 10330143
Followed by: step 11

(11) Interaction of MyoD:E protein with MEF2
MyoD-E protein heterodimers interact with MEF2 proteins to synergistically activate myogenesis. This interaction occurs via association of these two heterologous classes of transcription factors through their DNA-binding and dimerization motifs. The combinatorial associations of these two protein families appear to establish a transcriptional code specific for skeletal muscle gene activation. Together with the Mef2 proteins and E proteins, MyoD transcription factors are responsible for coordinating muscle-specific gene expression in the undifferentiated myoblast. MyoD activation leads to expression of myogenin, M-cadherin, myosin heavy and light chains, and muscle creatine kinase.
Inputs: phospho-MEF2 proteins + Myod:phospho-E heterodimers
Outputs: MyoD:phospho-E:phospho MEF2
Compartment: nucleoplasm
Where:
  MyoD:phospho-E:phospho MEF2 = complex of phospho-MEF2 proteins, Myod:phospho-E heterodimers
References, PMID: 9418854

(12) Bnip2 interacts with CDO complex
Bnip-2 is a scaffold protein with a single recognizable motif, a BCH domain that spans its C-terminal half involved in the dynamic regulation of Cdc42 signaling. The CDO intracellular region binds Bnip-2 and this complex regulates Cdc42 activity.
Inputs: CDO:BOC:Trans-cadherin homodimer:catenin [plasma membrane] + BNIP2 [cytosol]
Outputs: Cadherin-catenin:CDO:BOC:Bnip2 [plasma membrane]
References, PMID: 18678706
Followed by: step 13

(13) Interaction of Bnip-2 with Cdc42
Bnip-2 interacts with Cdc42 through its Bnip-2 and Cdc42GAP homology (BCH) domain and thus it acts as a linkage between the CDO receptor and the Cdc42 activity. Formation of a CDO-Bnip-2-Cdc42 complex stimulates Cdc42 activation which in turn promotes p38 alpha/beta activity and cell differentiation.
Inputs: Cadherin-catenin:CDO:BOC:Bnip2 + CDC42-GTP
Outputs: Cadherin-catenin:CDO:BOC:Bnip2:CDC42-GTP
Compartment: plasma membrane
References, PMID: 18678706

(14) Neogenin:Netrin-3 binds CDO complex
CDO selectively binds to neogenin in a cis fashion and this interaction involves extracellular domains of both proteins. CDO is essential in mediating netrin-3-induced differentiation of myoblasts by neogenin. Neogenin and netrin-3 stimulate myotube formation and enhance myogenic bHLH-and NFAT-dependent transcription.
Inputs: Netrin-3:Neogenin + CDO:BOC
Outputs: CDO:BOC:Neogenin:Netrin-3
Compartment: plasma membrane
Where:
  Netrin-3:Neogenin = complex of NEO1, NTN3
  CDO:BOC:Neogenin:Netrin-3 = complex of Netrin-3:Neogenin, CDO:BOC
References, PMID: 17137827

Participating genes (29): ABL1, BNIP2, BOC, CDC42, CDH15, CDH2, CDH4, CDON, CTNNA1, CTNNA2, CTNNB1, MAP2K6, MAPK11, MAPK12, MAPK14, MEF2A, MEF2B, MEF2C, MEF2D, MYF5, MYF6, MYOD1, MYOG, NEO1, NTN3, SPAG9, TCF12, TCF3, TCF4